# hsa-miR-323a-5p
Organism: Homo sapiens
Identifier: MIMAT0004696

Regulation collected from pathway and interaction resources:
1. HNF4A (Hepatocyte nuclear factor 4-alpha) induces transcription of hsa-miR-323a-5p [TransmiR; PMID 23775631]